PTPN13: pathway-derived functional interactions
Reactome functional interaction network. Organism: Homo sapiens.

PTPN13 acts on [activation] BLK, EFNB1, EPHB1, EPHB2, FGR, FYN, HCK, LCK, LYN, SRC, YES1.
PTPN13 is acted on by [activation] PTK2.
PTPN13 is functionally linked, without direction, to [same complex] PLEKHA1, PLEKHA2.